microRNA: hsa-miR-424-5p
Species: Homo sapiens
Database: miRTarBase
Content: experimentally tested microRNA to target interactions; genes are those of the organism named

Repressed targets with strong evidence (39):
- ACVR2A (activin A receptor type 2A): Luciferase reporter assay, qRT-PCR, Immunoprecipitaion (IP) (site AACACAUAAAAUGCAGCUGCUAU//GGACUCUGAACUGGAGCUGCUAA); PMID 38851743
- AKT3 (AKT serine/threonine kinase 3): PAR-CLIP, luciferasereporterassay, westernblotting, qrt-pcr; PMID 32520206
- ANLN (anillin, actin binding protein): Luciferase reporter assay; PMID 19956200
- APLN (apelin): ELISA, Western blotting, Luciferase reporter assay, qRT-PCR (site aagcCCCUUUACCU, cuaaCGCUGCUGCUG); PMID 32774725
- APLNR (apelin receptor): ELISA, , Luciferase reporter assay, qRT-PCR, Western blotting (site aagcUUGUUUCCCU); PMID 32774725
- ATF6 (activating transcription factor 6): Luciferase reporter assay; PMID 19956200
- BFAR (bifunctional apoptosis regulator): Immunohistochemistry (IHC), Luciferase reporter assay, qRT-PCR, Western blotting (site CUCAGUAAAACAAGG); PMID 32483702
- CCND1 (cyclin D1): qRT-PCR, flow, Luciferase reporter assay, Western blot (site GCCGCAGCUCCAUUUUCUUAUUGCGCUGCUAC, UCUCUUUCACAUUGUUUGCUGCUAU); Luciferase reporter assay; PMID 18701644, 19956200
- CCND3 (cyclin D3): qRT-PCR, flow, Luciferase reporter assay, Western blot; PMID 18701644
- CCNE1 (cyclin E1): qRT-PCR, flow, Western blot; Luciferase reporter assay; Immunohistochemistry, qRT-PCR, Western blot; PMID 18701644, 19956200, 21179471
- CCNF (cyclin F): Luciferase reporter assay; PMID 19956200
- CDC14A (cell division cycle 14A): Luciferase reporter assay; PMID 19956200
- CDC25A (cell division cycle 25A): Luciferase reporter assay; PMID 19956200
- CDK6 (cyclin dependent kinase 6): qRT-PCR, flow, Luciferase reporter assay, Western blot; PMID 18701644
- CDX2 (caudal type homeobox 2): Luciferase reporter assay, qRT-PCR, Western blot (site GUUUGUGUUGUUGUUGCUGCUG); PMID 23801117
- CHEK1 (checkpoint kinase 1): Luciferase reporter assay; Luciferase reporter assay, Western blot (site UCCUGGUGAAUAUAGUGCUGCUA, UCCUGGUGAAUAUAGUGAGACUA); PMID 19956200, 22469983
- CUL2 (cullin 2): ChIP-seq, Luciferase reporter assay, Microarray, qRT-PCR, Western blot (site AAACATGTACTGCTGCT); PMID 20972335
- FASN (fatty acid synthase): Luciferase reporter assay, Western blot; PMID 23599729
- FGF2 (fibroblast growth factor 2): Immunohistochemistry, Luciferase reporter assay, Microarray, Northern blot, qRT-PCR; qRT-PCR, Western blot; PMID 23263626, 28186136
- FGFR1 (fibroblast growth factor receptor 1): Luciferase reporter assay; Luciferase reporter assay, qRT-PCR, Western blot (site UCCCUCAAUAAAAAUUGCUGCUG, CUCAAUAAAAAUUGCUGCUGCUU); Immunohistochemistry, Luciferase reporter assay, Microarray, Northern blot, qRT-PCR; PMID 20065103, 23803556, 23263626
- HIF1A (hypoxia inducible factor 1 subunit alpha): ChIP-seq, Luciferase reporter assay, Microarray, qRT-PCR, Western blot; PMID 20972335
- KDM5B (lysine demethylase 5B): Luciferase reporter assay (site TTAAAAGGAGACCCTGCTGCTA, TTAAAAGGAGACCCTGTGGCTA); PMID 28082020
- KIF23 (kinesin family member 23): Luciferase reporter assay; PMID 19956200
- LINC00922 (long independently transcribed non-coding RNA 922): qRT-PCR, Western blotting (site ggagcccUGUGAGGUUGCUGCUg); PMID 34097192
- MAP2K1 (mitogen-activated protein kinase kinase 1): Luciferase reporter assay; Immunohistochemistry, qRT-PCR, Western blot; PMID 20065103, 21179471
- MYB (MYB proto-oncogene, transcription factor): Immunohistochemistry, Luciferase reporter assay, Northern blot, qRT-PCR, Western blot (site ugaAAAACGUUUUUUGCUGCUa, uuagccuguaGACAUGCUGCUa); Luciferase reporter assay, qRT-PCR, Western blot; PMID 21062812, 24675898
- NFIA (nuclear factor I A): Luciferase reporter assay, Northern blot, Western blot (site uuaaaaguuuugaaaugcugcac, UUAAAAGUUUUGAAAAC); Luciferase reporter assay, Northern blot, Western blot, Other; PMID 18056638, 20029422
- NUAK1 (NUAK family kinase 1): Luciferase reporter assay (site AUGCCUGUUACCAGGUGCUGCUU); PMID 34097192
- OGT (O-linked N-acetylglucosamine (GlcNAc) transferase): Luciferase reporter assay, Western blotting, in vitro cullelar assays; PMID 34680309
- PLAG1 (PLAG1 zinc finger): Western blot, Luciferase reporter assay, Microarray; Luciferase reporter assay (site UGCUGCU); PMID 19692702, 27013583
- PTCH1 (patched 1): Luciferase reporter assay; PMID 24967963
- SIAH1 (siah E3 ubiquitin protein ligase 1): Immunohistochemistry, Luciferase reporter assay, Northern blot, qRT-PCR, Western blot (site guCAAUACAUAGUGCUGCUg); PMID 21062812
- SMAD3 (SMAD family member 3): Immunohistochemistry, Luciferase reporter assay, qRT-PCR, Western blot; PMID 27655675
- SMAD7 (SMAD family member 7): Luciferase reporter assay, qRT-PCR, Western blot (site CACUUCAAACUACUUUGCUGCUA); PMID 27628042
- SOCS2 (suppressor of cytokine signaling 2): Luciferase reporter assay (site AAUUUGAUAUGCCUGCU, CAAAGUGUUUAUUUACUGCUGUU); PMID 27038552
- SOCS6 (suppressor of cytokine signaling 6): Luciferase reporter assay, Western blot (site CCCCGCCCAGUCCUUUGCUGCUA, CCCCGCCCAGUCCLTUTJGCCUGCA); PMID 23653113
- SPI1 (Spi-1 proto-oncogene): ChIP-seq, Luciferase reporter assay, Microarray, qRT-PCR, Western blot; PMID 20972335
- TGFBR3 (transforming growth factor beta receptor 3): Luciferase reporter assay, Next Generation Sequencing (NGS), qRT-PCR, Western blot; PMID 25716682
- WEE1 (WEE1 G2 checkpoint kinase): Luciferase reporter assay; Flow, Luciferase reporter assay, qRT-PCR, Western blot (site auugccuUGUGAAUUUGCUGCUa, auugccuUGUGAAUUUGCACGAa); PMID 19956200, 23778472

Tested and not found to be a functional target (2):
- ITPR1 (inositol 1,4,5-trisphosphate receptor type 1): Luciferase reporter assay; PMID 20065103
- PIAS1 (protein inhibitor of activated STAT 1): Luciferase reporter assay; PMID 20065103

Weak evidence from CLASH, PMID 23622248 (25):
- ANKHD1 (ankyrin repeat and KH domain containing 1)
- ANKRD17 (ankyrin repeat domain 17)
- APBB2 (amyloid beta precursor protein binding family B member 2)
- BAZ2B (bromodomain adjacent to zinc finger domain 2B)
- CCIN (calicin)
- CNIH4 (cornichon family member 4)
- EIF4G2 (eukaryotic translation initiation factor 4 gamma 2)
- GTF2A1 (general transcription factor IIA subunit 1)
- H2AC18 (H2A clustered histone 18)
- H2BC12 (H2B clustered histone 12)
- IARS1 (isoleucyl-tRNA synthetase 1)
- IFIH1 (interferon induced with helicase C domain 1)
- LAMTOR4 (late endosomal/lysosomal adaptor, MAPK and MTOR activator 4)
- MAGED1 (MAGE family member D1)
- PNISR (PNN interacting serine and arginine rich protein)
- RBM4B (RNA binding motif protein 4B)
- SACS (sacsin molecular chaperone)
- SCOC (short coiled-coil protein)
- SMARCA5 (SNF2 related chromatin remodeling ATPase 5)
- SMURF1 (SMAD specific E3 ubiquitin protein ligase 1)
- TBPL1 (TATA-box binding protein like 1)
- TMF1 (TATA element modulatory factor 1)
- TRAP1 (TNF receptor associated protein 1)
- TTC39A (tetratricopeptide repeat domain 39A)
- YWHAQ (tyrosine 3-monooxygenase/tryptophan 5-monooxygenase activation protein theta)

Weak evidence from HITS-CLIP, PMID 19536157 (7):
ADORA3, RAB15, SYNRG, PPIP5K2, SLC35E2B, GRAMD2B, ARHGAP32

Weak evidence from HITS-CLIP, PMID 23313552 (8):
- FLOT2 (flotillin 2)
- HNRNPA1 (heterogeneous nuclear ribonucleoprotein A1)
- HNRNPA1L2 (heterogeneous nuclear ribonucleoprotein A1 like 2)
- MCFD2 (multiple coagulation factor deficiency 2, ER cargo receptor complex subunit)
- NEGR1 (neuronal growth regulator 1)
- OCRL (OCRL inositol polyphosphate-5-phosphatase)
- PPP1R11 (protein phosphatase 1 regulatory inhibitor subunit 11)
- SLCO3A1 (solute carrier organic anion transporter family member 3A1)

Weak evidence from HITS-CLIP, PMID 23706177 (3):
DCAF17 RS1 GLP2R

Weak evidence from HITS-CLIP, PMID 23824327 (12):
- ADRA2B (adrenoceptor alpha 2B)
- ANKMY1 (ankyrin repeat and MYND domain containing 1)
- ANKRD36 (ankyrin repeat domain 36)
- BSPRY (B-box and SPRY domain containing)
- C3orf36 (chromosome 3 putative open reading frame 36)
- CUL3 (cullin 3)
- EIF2B2 (eukaryotic translation initiation factor 2B subunit beta)
- GPRC5A (G protein-coupled receptor class C group 5 member A)
- KLHL40 (kelch like family member 40)
- NOTCH2 (notch receptor 2)
- TNRC6B (trinucleotide repeat containing adaptor 6B)
- TRAK1 (trafficking kinesin protein 1)

Weak evidence from HITS-CLIP, PMID 27418678 (1):
ZNF284

Weak evidence from PAR-CLIP, HITS-CLIP, PMID 21572407 (4):
- KPNA3 (karyopherin subunit alpha 3)
- RNF149 (ring finger protein 149)
- SOWAHC (sosondowah ankyrin repeat domain family member C)
- UBR3 (ubiquitin protein ligase E3 component n-recognin 3)

Weak evidence from PAR-CLIP, PMID 20371350 (60):
- CCDC80 (coiled-coil domain containing 80)
- CLEC2D (C-type lectin domain family 2 member D)
- TLK1 (tousled like kinase 1)
- FOXK1 (forkhead box K1)
- UBE2H (ubiquitin conjugating enzyme E2 H)
- SLC25A12 (solute carrier family 25 member 12)
- CAPZA2 (capping actin protein of muscle Z-line subunit alpha 2)
- KLHL15 (kelch like family member 15)
- YWHAH (tyrosine 3-monooxygenase/tryptophan 5-monooxygenase activation protein eta)
- TRMT9B (tRNA methyltransferase 9B (putative))
- HNRNPA2B1 (heterogeneous nuclear ribonucleoprotein A2/B1)
- ZFP28 (ZFP28 zinc finger protein)
- RASEF (RAS and EF-hand domain containing)
- MTMR3 (myotubularin related protein 3)
- ZBTB16 (zinc finger and BTB domain containing 16)
- SMDT1 (single-pass membrane protein with aspartate rich tail 1)
- RAB3IP (RAB3A interacting protein)
- PAFAH1B2 (platelet activating factor acetylhydrolase 1b catalytic subunit 2)
- PPM1A (protein phosphatase, Mg2+/Mn2+ dependent 1A)
- FZD9 (frizzled class receptor 9)
- XKR7 (XK related 7)
- CCNT1 (cyclin T1)
- TUBB2A (tubulin beta 2A class IIa)
- KRT33B (keratin 33B)
- CDADC1 (cytidine and dCMP deaminase domain containing 1)
- SERBP1 (SERPINE1 mRNA binding protein 1)
- RAD23B (RAD23 nucleotide excision repair protein B)
- WNK3 (WNK lysine deficient protein kinase 3)
- PDIA6 (protein disulfide isomerase family A member 6)
- AHNAK2 (AHNAK nucleoprotein 2)
- DLGAP3 (DLG associated protein 3)
- CMTM4 (CKLF like MARVEL transmembrane domain containing 4)
- MTFR1L (mitochondrial fission regulator 1 like)
- BAG4 (BAG cochaperone 4)
- OSBPL3 (oxysterol binding protein like 3)
- CCDC88C (coiled-coil and HOOK domain protein 88C)
- MSANTD4 (Myb/SANT DNA binding domain containing 4 with coiled-coils)
- ZNF391 (zinc finger protein 391)
- USP15 (ubiquitin specific peptidase 15)
- PLPBP (pyridoxal phosphate binding protein)
- LSM11 (LSM11, U7 small nuclear RNA associated)
- VAV2 (vav guanine nucleotide exchange factor 2)
- TTLL5 (tubulin tyrosine ligase like 5)
- N4BP1 (NEDD4 binding protein 1)
- MAP3K7 (mitogen-activated protein kinase kinase kinase 7)
- PHF19 (PHD finger protein 19)
- NCKAP1 (NCK associated protein 1)
- CBX2 (chromobox 2)
- CHMP4B (charged multivesicular body protein 4B)
- THRAP3 (thyroid hormone receptor associated protein 3)
- SCAMP4 (secretory carrier membrane protein 4)
- SKI (SKI proto-oncogene)
- RIF1 (replication timing regulatory factor 1)
- STRADB (STE20 related adaptor beta)
- GNG12 (G protein subunit gamma 12)
- AGO4 (argonaute RISC component 4)
- ARMC12 (armadillo repeat containing 12)
- RAPH1 (Ras association (RalGDS/AF-6) and pleckstrin homology domains 1)
- SETD1B (SET domain containing 1B, histone lysine methyltransferase)
- LANCL1 (LanC like glutathione S-transferase 1)

Weak evidence from PAR-CLIP, PMID 21572407 (109):
CNKSR3, YIPF6, PHLPP2, APP, GALNT1, ARHGAP12, ZDHHC16, FKBP1A, MTHFR, POLDIP3, WIPI2, EPM2AIP1, TPM3, YRDC, TM7SF3, HOXC8, CACUL1, RALGAPB, DNAJC10, HCFC2, HOXA10, TAF13, FAM229B, CA8, MAFK,
PAK2, PPP2R5C, UGT2B4, SRPRB, CCND2, TAOK1, SALL1, PNRC2, KANK1, LURAP1L, RUNX1T1, CYP26B1, CBX4, TMEM161B, ARIH1, GNAT1, GOSR1, SZRD1, ANAPC13, ENTPD1, AP5Z1, FBXL20, FYRD1, RTN4, RAB23,
RACGAP1, NUCKS1, PDCD1, GSG1, TARBP2, ZBTB10, ZNF704, CTDSPL, AMOT, CDK17, PLEKHA1, FCF1, RPL14, ZNF267, CANX, PRSS21, GABPA, BAZ2A, DECR1, CREBL2, ITGA2, CRKL, KPNA1, SLC29A1, PTPRD,
EXT1, RECK, USP48, PRKAA1, CCDC83, GRB2, C11orf24, ATP5MC3, ZNF449, LRRFIP2, MKX, PHC3, CD2AP, OSCAR, CDC42SE2, PLPP3, PAG1, DMTF1, ZNF275, PRDM4, ACTR2, H2BC21, CRK, MAP4K2, ZNF585B,
HIGD1A, CLIP4, B3GNT2, BTN3A3, ASH1L, SSU72, MBD4, GPR27, CLSPN

Weak evidence from PAR-CLIP, PMID 22012620 (2):
- EFNB2 (ephrin B2)
- SNTB2 (syntrophin beta 2)

Weak evidence from PAR-CLIP, PMID 22100165 (6):
- ASCC1 (activating signal cointegrator 1 complex subunit 1)
- DMRT2 (doublesex and mab-3 related transcription factor 2)
- LUC7L3 (LUC7 like 3 pre-mRNA splicing factor)
- SIDT2 (SID1 transmembrane family member 2)
- TLL1 (tolloid like 1)
- ZNRF3 (zinc and ring finger 3)

Weak evidence from PAR-CLIP, PMID 22291592 (2):
CD180 MATCAP2

Weak evidence from PAR-CLIP, PMID 23446348 (63):
AKR1B10, ARHGDIA, ASGR2, ATAD5, ATG14, AXIN2, C1orf21, CAMSAP1, CASK, CBX6, CCNE2, CDK1, CHIC1, CPEB3, CRIM1, DMPK, DYNLL2, ELK4, EN2, FLCN, GABARAPL1, GPATCH8, GPR180, HAUS3, HNRNPDL,
JARID2, LAMP2, LUZP1, MSL1, MYO5A, NNT, NUFIP2, NUP50, PAGR1, PHKA1, PI4K2B, PIK3R1, PIM1, PLRG1, POM121C, PPIG, PPIL1, PSAT1, RAMAC, RARB, RCAN3, RIMS3, SBNO1, SESTD1, SLC2A3,
SNX16, SPRED1, SRSF1, TMEM100, TMEM245, TRIM35, USP42, YTHDC1, ZBTB34, ZFHX4, ZNF620, ZNF691, ZNRF2

Weak evidence from PAR-CLIP, PMID 23592263 (68):
TNFSF9, NR6A1, UBE2Q1, SHOC2, CALU, REL, SIK1, EIF1AX, SSRP1, NAPG, TOB2, IVNS1ABP, PEDS1-UBE2V1, C1orf226, HEYL, VSIR, ABL2, CPSF7, CASKIN1, ZNF460, PHYHIP, ATXN7L3B, EFTUD2, FURIN, HOXA3,
DYRK3, IPPK, LAMC1, RUBCN, SEC24A, SOCS5, STK38, ACTR3B, TSC22D2, PRKAR2A, TFAP2A, RNF168, NFIC, ABHD2, GNB1, CARD10, ZNF367, PDE4D, PISD, SH3BP4, FGFR4, CREBRF, TPM2, SLC39A9, ABCC6,
AGO2, HAPSTR1, PNPLA6, CSNK1E, AVL9, UBE2V1, NAA25, PEDS1, GNAL, ALDH3B1, BZW1, RBPJ, AMOTL1, HDGF, TM4SF1, CHAC1, VEGFA, DOCK11

Weak evidence from PAR-CLIP, PMID 23708386 (2):
- RASSF2 (Ras association domain family member 2)
- ZNRF1 (zinc and ring finger 1)

Weak evidence from PAR-CLIP, PMID 24398324 (33):
ATG9A CDC37L1 CDCA4 CEP55 DCTN5 DDX3X DNAJA1 E2F7 FZD6 HSPA1B HSPA4L HSPE1-MOB4 KIF5B L2HGDH LRIG2 MOB4 ODF2L ORC4 PABIR2 PRICKLE2 RBBP6 RPRD2 RPS6KB1 SNRPB2 SREK1
SRPRA SYPL1 UBN2 USP53 VPS4A ZCCHC3 ZMAT3 ZNF622

Weak evidence from PAR-CLIP, PMID 26701625 (22):
AP2B1 AURKAIP1 BCL2L12 CLU CLUH DENND6A DIAPH1 FBXL18 GATAD2A HSPA8 IER2 KMT2D MAP2K3 PLEKHB2 POLR2E PPP6R3 RNPS1 RPRD1B RUSF1 SEC61A1 SNCG WDR13

Weak evidence from PAR-CLIP, PMID 27292025 (8):
MINK1 JPT2 CD274 VOPP1 CARM1 TXNIP EPCIP RFK
